2-Methoxyestrone (cpd03144) in ModelSEED biochemistry

formula C19H24O3, charge 0, mass 300.0; SMILES COc1cc2c(cc1O)CC[C@@H]1[C@@H]2CC[C@]2(C)C(=O)CC[C@@H]12; InChIKey WHEUWNKSCXYKBU-QPWUGHHJSA-N

KEGG C05299

Formed in:
- S-Adenosyl-L-methionine + 2-Hydroxyestrone <=> S-Adenosyl-homocysteine + H+ + 2-Methoxyestrone (rxn03258, EC 2.1.1.6)
Consumed in:
- 3-phosphoadenylylsulfate + 2-Methoxyestrone <=> Adenosine 3-5-bisphosphate + H+ + 2-Methoxyestrone 3-sulfate (rxn00386, EC 2.8.2.15)
- UDPglucuronate + 2-Methoxyestrone => UDP + H+ + 2-Methoxyestrone 3-glucuronide (rxn03025, EC 2.4.1.17)